Caption: Reaction pathway for the synthesis of N-(2-hydroxypropyl)methacrylamide-s-N-(3-aminopropyl)methacrylamide (HPMA-s-APMA) copolymer (1), thiocarbonylthio removal and end capped product (2), and copolymer from sequential reaction with N-succinimidyl 3-(2-pyridyldithio)-propionate (SPDP) (3). Repeat units are designated as mole fractions.
Paper: Rational Design of Targeted Cancer Therapeutics through the Multi-Conjugation of Folate and Cleavable siRNA to RAFT-synthesized (HPMA-s-APMA) Copolymers. Adam W. York, et al. Biomacromolecules. ;11(2):505. PMC2819026, SF1
Pathway figure: Rational Design of Targeted Cancer Therapeutics through the Multi-Conjugation of Folate and Cleavable siRNA to RAFT-synthesized (HPMA-s-APMA) Copolymers
